Cyp3a41a (MGI:MGI:1858451)
GO-CAM causal activity model. Organism: Mus musculus.

Annotated activities:
- Cyp3a41a acts causally upstream of or within regulation of gene expression [PMID 18794335]
- Cyp3a41a acts causally upstream of or within response to bacterium [PMID 23012479]